PICART1 (Homo sapiens): relations recorded in Comparative Toxicogenomics Database
Pathway Commons computed the links between genes from records about chemicals. Many just mean that two genes share a chemical or a treatment in the cited papers.

PICART1 controls expression of ACHE [PMID 33656867]; HOXB4 [PMID 33656867]; ITGA3 [PMID 33656867]; KCNA7 [PMID 33656867]; MARVELD1 [PMID 33656867]; MEX3B [PMID 33656867]; SAMD14 [PMID 33656867]; SHF [PMID 33656867]; SRCIN1 [PMID 33656867].
PICART1 is affected by S-(1,2-dichlorovinyl)-L-cysteine [PMID 35811015]; aristolochic acid A [PMID 33212167]; benzo[a]pyrene [PMID 32234424]; hydroxyl; lipopolysaccharide [PMID 35811015]; ozone [PMID 33656867]; reactive oxygen species [PMID 33656867]; triclosan [PMID 30510588].